diphenoquinone
Homo sapiens, Comparative Toxicogenomics Database, MeSH C001081

Diphenoquinone analog results in decreased activity of protein:
- TRPM2 (PMID 30229906)

Effects on cell and tissue processes:
- diphenoquinone analog inhibits the reaction [Hydrogen Peroxide results in increased positive regulation of cell death], in Neural Stem Cells, Cell Line, Tumor, Mitochondria (PMID 30229906)
